Compound: Arabino-galactose
KEGG compound C07285

Properties
* Formula: C11H20O10
* Exact mass: 312.1056
* Mol weight: 312.2705

Comment
* Same as: G12550

Cross-references
* PubChem: 9494
* ChEBI: 182511 2795
* NIKKAJI: J2.764.978E
